Data on one enzyme class from the literature (BRENDA)
Reaction: Transfers a beta-D-glucosyl residue from UDP-glucose on to a glucose residue in xyloglucan, forming a beta-(1->4)-D-glucosyl-D-glucose linkage

Natural substrates and products:
- UDP-D-glucose + xyloglucan -> UDP + glucosylxyloglucan (involved in biosynthesis of xyloglucan in higher plants); Glycine max [Hayashi 1988]
- UDP-D-glucose + xyloglucan -> UDP + glucosylxyloglucan (responsible for the formation of the xyloglucan backbone); Glycine max, Pisum sativum [Hayashi 1981a, Gordon 1989]

Substrates and products:
- UDP-D-glucose + (glucosyl)xyloglucan -> UDP + (glucosyl-glucosyl)xyloglucan; Glycine max, Pisum sativum [Hayashi 1988, White 1993, Hayashi 1984, Gordon 1989, Ray 1985]
- UDP-D-glucose + (glucosyl)xyloglucan -> UDP + (glucosyl-glucosyl)xyloglucan (no acceptor: beta-1,4-glucan); Glycine max [Hayashi 1981b]
- UDP-D-glucose + (glucosyl)xyloglucan -> UDP + (glucosyl-glucosyl)xyloglucan (no acceptor: cello-oligosaccharides and fragment oligosaccharides from endoglucanase digest; product: forms a beta-1,4-D-glucosyl-D-glucose linkage); Glycine max [Hayashi 1981a]
- UDP-D-glucose + (glucosyl)xyloglucan -> UDP + (glucosyl-glucosyl)xyloglucan (standard oligosaccharides for enzyme assay); Tamarindus indica [Marry 2002]
- UDP-D-glucose + (glucosyl)xyloglucan -> UDP + (glucosyl-glucosyl)xyloglucan (transfers a beta-D-glucosyl residue from UDPglucose on to a glucose residue in xyloglucan, other glucosyl-acceptors are beta-1,3-glucan and xylan; product: forms a beta-1,4-D-glucosyl-D-glucose linkage); Glycine max [Hayashi 1981a]

Metals and ions:
- no activation by Ca2+; Pisum sativum [Gordon 1989]
- Mg2+ (3-5 mM); Pisum sativum [Gordon 1989]
- Mg2+ (activation); Pisum sativum [White 1993, Gordon 1989, Ray 1985]
- Mg2+ (can replace Mn2+); Pisum sativum [Gordon 1989]
- Mg2+ (can replace Mn2+ to some extent); Pisum sativum [White 1993]
- Mn2+ (3-5 mM); Pisum sativum [Gordon 1989]
- Mn2+ (activation); Pisum sativum, Glycine max [White 1993, Hayashi 1981b, Gordon 1989]

Activators (+):
- fusicoccin, indole acetic acid and D2O activate in vivo, via proton extrusion, in the presence of O2 and sugar substrate, while mannitol, vanadate or nigrecin inhibit this activation, no direct activation in vitro; Pisum sativum [Ray 1985]
- UDP-xylose; Pisum sativum, Glycine max [White 1993, Hayashi 1981b, Hayashi 1984]
- UDP-xylose (activation, 0.01-0.03 mM); Glycine max [Hayashi 1981a]

Inhibitors (-):
- no inhibition by tunicamycin, ATP or GTP; Glycine max [Hayashi 1981a]
- GTPglucose; Glycine max [Hayashi 1981b]
- GTPglucose (weak); Glycine max [Hayashi 1981a]
- TDPglucose (weak); Glycine max [Hayashi 1981a]
- UDP-xylose (above 0.03 mM); Glycine max [Hayashi 1988]
- UTP; Glycine max [Hayashi 1981a]

KM:
- 0.056 mM for UDPglucose; Glycine max [Hayashi 1981b]

Localisation:
- Golgi membrane; Glycine max, Pisum sativum [Hayashi 1988, White 1993, Ray 1985]
- membrane; Glycine max, Pisum sativum [Hayashi 1981a, Hayashi 1981b, Hayashi 1984, Gordon 1989]

Source tissue:
- cell suspension culture; Glycine max [Hayashi 1981a, Hayashi 1981b, Hayashi 1984]
- hypocotyl (elongation region); Glycine max [Hayashi 1988]
- kernel; Tamarindus indica [Marry 2002]
- seedling; Pisum sativum [White 1993, Ray 1985]

pH optimum:
- 6.5-7; Glycine max [Hayashi 1981a]
- 7-8; Glycine max [Hayashi 1981b]

Temperature optimum:
- 35 °C; Glycine max [Hayashi 1981a]

Stability:
- DTT, 1 mM, EDTA, 1 mM, sucrose, 0.4 M, bovine serum albumin, 0.1%, stabilize; Glycine max [Hayashi 1981a]

Storage:
- 0°C, crude membrane-bound enzyme preparation, 1 day; Glycine max [Hayashi 1981b]

Enzyme: EC 2.4.1.168: xyloglucan 4-glucosyltransferase.
Class: Transferases > Glycosyltransferases > Hexosyltransferases
Synonyms: glucosyltransferase, uridine diphosphoglucose-xyloglucan 4beta-, xyloglucan 4beta-D-glucosyltransferase, xyloglucan glucosyltransferase
KEGG pathways: Starch and sucrose metabolism
MetaCyc pathways: cellulose biosynthesis; xyloglucan biosynthesis
Protein:
- Glycine max [Hayashi 1988, Hayashi 1981b, Hayashi 1984]
- pea, cv. Alaska; Pisum sativum [Gordon 1989, Ray 1985]
- pea, cv. Caprice; pea, cv. Alaska; Pisum sativum [White 1993]
- soy bean; Glycine max [Hayashi 1981a]
- tamarind; Tamarindus indica [Marry 2002]

References:
[Hayashi 1988] Hayashi, T.; Koyama, T.; Matsuda, K. Formation of UDP-xylose and xyloglucan in soybean Golgi membranes (1988), Plant Physiol., 87, 341-345.
[Hayashi 1981a] Hayashi, T.; Matsuda, K. Biosynthesis of xyloglucan in suspension-cultured soybean cells. Occurrence and some properties of xyloglucan 4-beta-D-glucosyltransferase and 6-alpha-D-xylosyltransferase (1981), J. Biol. Chem., 256, 11117-11122.
[White 1993] White, A.R.; Xin, Y.; Pezeshk, V. Xyloglucan glucosyltransferase in Golgi membranes from Pisum sativum (pea) (1993), Biochem. J., 294, 231-238.
[Hayashi 1981b] Hayashi, T.; Matsuda, K. Biosynthesis of xyloglucan in suspension-cultured soybean cells. Evidence that the enzyme system of xyloglucan synthesis does not contain beta-1,4-glucan 4-beta-glucosyltransferase activity (EC 2.4.1.12) (1981), Plant Cell Physiol., 22, 1571-1584.
[Hayashi 1984] Hayashi, T.; Nakajima, T.; Matsuda, K. Biosynthesis of xyloglucan in suspension-cultured soybean cells. Processing of the oligosaccharide building blocks (1984), Agric. Biol. Chem., 48, 1023-1027.
[Gordon 1989] Gordon, R.; MacLachlan, G. Incorporation of UDP-[C14]glucose into xyloglucan by pea membranes (1989), Plant Physiol., 91, 373-378.
[Ray 1985] Ray, P.M. Auxin and fusicoccin enhancement of beta-glucan synthase in peas (1985), Plant Physiol., 78, 466-472.
[Marry 2002] Marry, M.; Cavalier, D.M.; Schnurr, J.K.; Netland, J.; Yang, Z.; Pezeshk, V.; York, W.S.; Pauly, M.; White, A.R. Structural characterization of chemically and enzymatically derived standard oligosaccharides isolated from partially purified tamarind xyloglucan (2002), Carbohydr. Polym., 51, 347-356.